Pathway: siroheme biosynthesis
Organism: Psychrobacter sp. (strain PRwf-1)

Class: Porphyrin-containing compound metabolism

Sub-pathway: precorrin-2 from uroporphyrinogen III
Step 1 of 1: Siroheme synthase, gene cysG (PsycPRwf_1107), UniProt A5WEG6, EC 2.1.1.107, 1.3.1.76, 4.99.1.4
  uroporphyrinogen III + 2 S-adenosyl-L-methionine = precorrin-2 + 2 S-adenosyl-L-homocysteine + H(+) [RHEA:32459]
  precorrin-2 + NAD(+) = sirohydrochlorin + NADH + 2 H(+) [RHEA:15613]
  siroheme + 2 H(+) = sirohydrochlorin + Fe(2+) [RHEA:24360]
  Function: Multifunctional enzyme that catalyzes the SAM-dependent methylations of uroporphyrinogen III at position C-2 and C-7 to form precorrin-2 via precorrin-1. Then it catalyzes the NAD-dependent ring dehydrogenation of precorrin-2 to yield sirohydrochlorin. Finally, it catalyzes the ferrochelation of sirohydrochlorin to yield siroheme.
  Evidence for the pathway: by sequence model

Sub-pathway: sirohydrochlorin from precorrin-2
Step 1 of 1: Siroheme synthase, gene cysG (PsycPRwf_1107), UniProt A5WEG6, EC 2.1.1.107, 1.3.1.76, 4.99.1.4
  uroporphyrinogen III + 2 S-adenosyl-L-methionine = precorrin-2 + 2 S-adenosyl-L-homocysteine + H(+) [RHEA:32459]
  precorrin-2 + NAD(+) = sirohydrochlorin + NADH + 2 H(+) [RHEA:15613]
  siroheme + 2 H(+) = sirohydrochlorin + Fe(2+) [RHEA:24360]
  Evidence for the pathway: by sequence model

Sub-pathway: siroheme from sirohydrochlorin
Step 1 of 1: Siroheme synthase, gene cysG (PsycPRwf_1107), UniProt A5WEG6, EC 2.1.1.107, 1.3.1.76, 4.99.1.4
  uroporphyrinogen III + 2 S-adenosyl-L-methionine = precorrin-2 + 2 S-adenosyl-L-homocysteine + H(+) [RHEA:32459]
  precorrin-2 + NAD(+) = sirohydrochlorin + NADH + 2 H(+) [RHEA:15613]
  siroheme + 2 H(+) = sirohydrochlorin + Fe(2+) [RHEA:24360]
  Function: Multifunctional enzyme that catalyzes the SAM-dependent methylations of uroporphyrinogen III at position C-2 and C-7 to form precorrin-2 via precorrin-1. Then it catalyzes the NAD-dependent ring dehydrogenation of precorrin-2 to yield sirohydrochlorin. Finally, it catalyzes the ferrochelation of sirohydrochlorin to yield siroheme.
  Evidence for the pathway: by sequence model
